AMP biosynthesis via de novo pathway in Anaplasma marginale (strain St. Maries)

Class: Purine metabolism

Sub-pathway: AMP from IMP
Step 1 of 2: Adenylosuccinate synthetase, gene purA (AM856), UniProt Q5PAA8, EC 6.3.4.4
  IMP + L-aspartate + GTP = N(6)-(1,2-dicarboxyethyl)-AMP + GDP + phosphate + 2 H(+) [RHEA:15753]
  Cofactors: Mg(2+)
  Location: Cytoplasm
  Function: Plays an important role in the de novo pathway of purine nucleotide biosynthesis. Catalyzes the first committed step in the biosynthesis of AMP from IMP.
  Evidence for the pathway: by sequence model
